MNXR113995: (3R)-citramalyl-CoA pyruvate-lyase (acetyl-CoA-forming)

Reaction: acetyl-CoA + pyruvate = (3R)-citramalyl-CoA
Mass and charge balanced.
EC numbers: 4.1.3.-; 4.1.3.46 ((R)-citramalyl-CoA lyase)

The same reaction in each source database:
- KEGG R10674 ((3R)-citramalyl-CoA pyruvate-lyase (acetyl-CoA-forming)): (3R)-Citramalyl-CoA <=> Acetyl-CoA + Pyruvate
- MetaCyc RXN-13231: (3R)-citramalyl-CoA = pyruvate + acetyl-CoA
- Rhea 38275: (3R)-citramalyl-CoA = pyruvate + acetyl-CoA
- ModelSEED rxn23485 ((R)-citramalyl-CoA lyase; RXN-13231.c): (R)-citramalyl-CoA = Pyruvate + Acetyl-CoA
- ModelSEED rxn40417 ((3R)-citramalyl-CoA pyruvate-lyase (acetyl-CoA-forming)): (3R)-Citramalyl-CoA = Pyruvate + Acetyl-CoA
